Regulon: PhoB regulon
Species: Agrobacterium fabrum str. C58
Database: CollecTF
Regulator gene: M4MSP4

Activated targets (1):
- katG (Atu4642), catalase/peroxidase HPI: site TAGTCATCTTCATGACAG at NC_003063.2:1794150-1794167, GUS reporter gene assay, PSSM site search, PMID 16238634
